Organism: Homo sapiens

Receptors in cell-cell communication lists:
1. LIN7C (Protein lin-7 homolog C): listed by Baccin 2019 (via LIANA), OmniPath ligrecextra; most lists have ligand and receptor the other way round; PMID 12006486, 28298427

Ligand: HTR2C
Protein name: 5-hydroxytryptamine receptor 2C